# ZNF410 (zinc finger protein 410)

Organism: Homo sapiens
Source: CollecTRI
Content: signed transcription factor to target gene interactions collected from curated and text-mined resources

Activated targets (1):
- CHD4 (chromodomain helicase DNA binding protein 4): GOA; PMID 33859416

Repressed targets (2):
- HBG1 (hemoglobin subunit gamma 1): GOA; PMID 33301730
- HBG2 (hemoglobin subunit gamma 2): GOA; PMID 33301730

Targets with no sign in the literature, counted as activated by default (3):
- MMP1 (matrix metallopeptidase 1): ExTRI, TRRUST; PMID 12370286
- MT1A (metallothionein 1A): ExTRI; PMID 8360257
- TGFA (transforming growth factor alpha): ExTRI; PMID 8360257
